Relations of Homo sapiens CAVIN3 in HumanCyc, through Pathway Commons
These relations were computed from reaction records, so a cited paper may support only one of the underlying steps.

CAVIN3 catalyses a step that follows the step catalysed by OGA [PMID 11788610].